Organism: Homo sapiens
Source: TRRUST v2
Content: regulatory links found by sentence-based text mining and checked by hand

Activated targets (1):
- AGR2 (anterior gradient 2, protein disulphide isomerase family member): PMID 20048076

Repressed targets (2):
- E2F1 (E2F transcription factor 1): PMID 16254079, 17786317
- KLK3 (kallikrein related peptidase 3): PMID 16254079

Targets, direction not stated (1):
- AR (androgen receptor): PMID 20159994

Transcription factor: PA2G4 (proliferation-associated 2G4)
